RHEA:57008: 5,5'-dehydrodivanillate + NADH + O2 + H(+) = 2,2',3-trihydroxy-3'-methoxy-5,5'-dicarboxybiphenyl + formaldehyde + NAD(+) + H2O

Participants:
- 5,5'-dehydrodivanillate [5,5'-dehydrodivanillate(2−)]: CHEBI:141401; formula C16H12O8, charge -2; SMILES COc1cc(C(=O)[O-])cc(-c2cc(C(=O)[O-])cc(OC)c2O)c1O
- NADH [NADH(2−)]: CHEBI:57945; formula C21H27N7O14P2, charge -2; SMILES NC(=O)C1=CN([C@@H]2O[C@H](COP(=O)([O-])OP(=O)([O-])OC[C@H]3O[C@@H](n4cnc5c(N)ncnc54)[C@H](O)[C@@H]3O)[C@@H](O)[C@H]2O)C=CC1
- O2 [dioxygen]: CHEBI:15379; formula O2, charge 0; SMILES O=O
- H(+) [hydron]: CHEBI:15378; formula H, charge 1; SMILES [H+]
- 2,2',3-trihydroxy-3'-methoxy-5,5'-dicarboxybiphenyl [5,6,6'-trihydroxy-5'-methoxy[biphenyl]-3,3'-dicarboxylate]: CHEBI:141402; formula C15H10O8, charge -2; SMILES COc1cc(C(=O)[O-])cc(-c2cc(C(=O)[O-])cc(O)c2O)c1O
- formaldehyde: CHEBI:16842; formula CH2O, charge 0; SMILES C=O
- NAD(+) [NAD(1−)]: CHEBI:57540; formula C21H26N7O14P2, charge -1; SMILES NC(=O)c1ccc[n+]([C@@H]2O[C@H](COP(=O)([O-])OP(=O)([O-])OC[C@H]3O[C@@H](n4cnc5c(N)ncnc54)[C@H](O)[C@@H]3O)[C@@H](O)[C@H]2O)c1
- H2O [water]: CHEBI:15377; formula H2O, charge 0; SMILES O
Reaction SMILES (left to right): COC1=CC(C(=O)[O-])=CC(C2=C(O)C(OC)=CC(C(=O)[O-])=C2)=C1O.NC(=O)C1=CN([C@@H]2O[C@H](COP(=O)([O-])OP(=O)([O-])OC[C@H]3O[C@@H](N4C=NC5=C4N=CN=C5N)[C@H](O)[C@@H]3O)[C@@H](O)[C@H]2O)C=CC1.O=O.[H+]>>COC1=CC(C(=O)[O-])=CC(C2=C(O)C(O)=CC(C(=O)[O-])=C2)=C1O.[H]C([H])=O.NC(=O)C1=CC=C[N+]([C@@H]2O[C@H](COP(=O)([O-])OP(=O)([O-])OC[C@H]3O[C@@H](N4C=NC5=C4N=CN=C5N)[C@H](O)[C@@H]3O)[C@@H](O)[C@H]2O)=C1.[H]O[H]
Status: approved, chemically balanced.
Cross-references: MetaCyc RXN-10894

Enzymes curated in Swiss-Prot (3 proteins, 1 organisms):
- Sphingobium sp. (strain NBRC 103272 / SYK-6): ligXa, 5,5'-dehydrodivanillate O-demethylase oxygenase subunit (G2IN04; experimental; PMID:25217011); ligXc, 5,5'-dehydrodivanillate O-demethylase ferredoxin subunit (G2IN77; experimental; PMID:25217011); ligXd, 5,5'-dehydrodivanillate O-demethylase ferredoxin reductase subunit (G2ITT5; experimental; PMID:25217011)

Literature: PMID:12200294, PMID:25217011
